# L-allo-isoleucyltransferase
EC 2.3.2.28
Class: Transferases > Acyltransferases > Aminoacyltransferases
Systematic name: L-allo-isoleucyl-[CmaA peptidyl-carrier protein]:holo-[CmaD peptidyl-carrier protein] L-allo-isoleucyltransferase
Also called: CmaE

Reaction:
* L-allo-isoleucyl-[CmaA peptidyl-carrier protein] + holo-[CmaD peptidyl-carrier protein] = L-allo-isoleucyl-[CmaD peptidyl-carrier protein] + holo-[CmaA peptidyl-carrier protein]

Reactions in KEGG:
* L-allo-Isoleucyl-[peptidyl-carrier protein] + Peptidyl-carrier protein <=> Peptidyl-carrier protein + L-allo-Isoleucyl-[peptidyl-carrier protein] (R11103)

Substrates:
* L-allo-isoleucyl-[CmaA peptidyl-carrier protein]; holo-[CmaD peptidyl-carrier protein]

Products:
* L-allo-isoleucyl-[CmaD peptidyl-carrier protein]; holo-[CmaA peptidyl-carrier protein]

Comment:
* The enzyme, characterized from the bacterium Pseudomonas syringae, is involved in the biosynthesis of the toxin coronatine.

Orthologs:
* coronamic acid synthetase CmaE, aminoacyltransferase (cmaE, K15647)

History:
* EC 2.3.2.28 created 2015

References:
* Vaillancourt FH et al. Cryptic chlorination by a non-haem iron enzyme during cyclopropyl amino acid biosynthesis. Nature 436:1191-4 (2005) PMID:16121186
* Strieter ER et al. CmaE: a transferase shuttling aminoacyl groups between carrier protein domains in the coronamic acid biosynthetic pathway. Biochemistry 46:7549-57 (2007) PMID:17530782
